Organism: Bacillus subtilis 168
Source: SubtiWiki

Targets (3):
- ktrA (BSU_31090), high affinity potassium channel KtrA-KtrB, peripheric membrane component: termination/antitermination
- ktrB (BSU_31100), high affinity potassium channel KtrA-KtrB, integral membrane subunit: termination/antitermination
- kimA (BSU_04320), high-affinity K+/H+ symporter: termination/antitermination

Regulon: c-di-AMP Riboswitch regulon
